Reaction: CMP + L-1-PHOSPHATIDYL-ETHANOLAMINE + H(+) = CDP-ethanolamine + DIACYLGLYCEROL
Mass and charge balanced.
Compounds:
- CMP (MNXM1103302; chebi:60377), C9H12N3O8P, charge -2, SMILES NC1=NC(=O)N([C@@H]2O[C@H](COP(=O)([O-])[O-])[C@@H](O)[C@H]2O)C=C1
- L-1-PHOSPHATIDYL-ETHANOLAMINE (MNXM1108119; seedM:cpd27339), C7H12NO8P*2, charge 0, SMILES [*]C(=O)OC[C@H](COP(=O)([O-])OCC[NH3+])OC([*])=O
- H(+) (MNXM1; mnx:PROTON), H, charge 1, SMILES [H+]
- CDP-ethanolamine (MNXM1103456; chebi:57876), C11H19N4O11P2, charge -1, SMILES NC1=NC(=O)N([C@@H]2O[C@H](COP(=O)([O-])OP(=O)([O-])OCC[NH3+])[C@@H](O)[C@H]2O)C=C1
- DIACYLGLYCEROL (MNXM1108365; seedM:cpd26855), C5H6O5*2, charge 0, SMILES [*]C(=O)OCC(CO)OC([*])=O

The same reaction in each source database:
- ModelSEED: CDPethanolamine + DIACYLGLYCEROL = CMP + H+ + L-1-PHOSPHATIDYL-ETHANOLAMINE

Names: phosphorylethanolamine-glyceride transferase; CDP-ethanolamine:1,2-diacyl-sn-glycerol ethanolaminephosphotransferase; CDP-ethanolamine:1,2-diacylglycerol ethanolaminephosphotransferase; CDPethanolamine diglyceride phosphotransferase; EPT; ETHANOLAMINEPHOSPHOTRANSFERASE-RXN.c; diacylglycerol ethanolaminephosphotransferase; ethanolaminephosphotransferase; ETHANOLAMINEPHOSPHOTRANSFERASE-RXN.e
EC numbers: 2.7.8.1 (ethanolaminephosphotransferase)
Source identifiers: ModelSEED rxn19681, ModelSEED rxn38095
MetaNetX MNXR175429
